Giripladib (USAN)
KEGG drug D06600

Properties
  Formula: C41H36ClF3N2O4S
  Exact mass: 744.2036
  Mol weight: 745.25

Efficacy
  Analgesic, Anti-inflammatory, Cytosolic phospholipase A2-alpha inhibitor

Targets
  PLA2G4A

Pathways of the targets
  Arachidonic acid metabolism (hsa00590)
  Platelet activation (hsa04611)

Classification
  Target-based classification of drugs > Enzymes > Hydrolases (EC3) > Carboxylic-ester hydrolases > PLA2G4A

Comment
  Treatment of pain and symptomatic management of arthritis

Cross-references
  CAS: 865200-20-0
  PubChem: 47208251
  LigandBox: D06600
